Cd1d1 (MGI:MGI:107674)
Organism: Mus musculus
Type: Gene Ontology causal activity model

Annotated activities:
- Cd1d1 has T cell receptor binding [direct assay: PMID 22065767]
- Cd1d1 has endogenous lipid antigen binding [direct assay: PMID 14722359]
- Cd1d1 acts causally upstream of or within positive regulation of interleukin-2 production [direct assay: PMID 11754812]
- Cd1d1 acts causally upstream of or within positive regulation of macrophage activation [direct assay: PMID 21460847]
- Cd1d1 acts causally upstream of or within positive regulation of T cell mediated cytotoxicity [direct assay: PMID 10201995]
- Cd1d1 acts causally upstream of or within positive regulation of NK T cell activation [direct assay: PMID 7538697]
- Cd1d1 acts causally upstream of or within regulation of immune response [mutant phenotype: PMID 9133426]
- Cd1d1 acts causally upstream of or within positive regulation of type II interferon production [mutant phenotype: PMID 9133426]
- Cd1d1 acts causally upstream of or within antigen processing and presentation, exogenous lipid antigen via MHC class Ib [direct assay: PMID 14557411]
- Cd1d1 acts causally upstream of or within positive regulation of interleukin-4 production [mutant phenotype: PMID 10201995]
- Cd1d1 acts causally upstream of or within antigen processing and presentation [direct assay: PMID 11754812]
- Cd1d1 acts causally upstream of or within positive regulation of NK T cell differentiation [mutant phenotype: PMID 9133426]
- Cd1d1 acts causally upstream of or within positive thymic T cell selection [mutant phenotype: PMID 9133426]
- Cd1d1 has protein binding; input Cd74 [physical interaction: PMID 11754812]
Other statements:
- Cd1d1 (located in early endosome (part of fibroblast)) [direct assay: PMID 11754812]
- Cd1d1 (located in external side of plasma membrane (part of fibroblast)) [direct assay: PMID 11754812]
- Cd1d1 (located in external side of plasma membrane) [direct assay: PMID 10201995]
- Cd1d1 (located in late endosome (part of fibroblast)) [direct assay: PMID 11754812]
- Cd1d1 (located in lysosome (part of B cell)) [direct assay: PMID 11754812]
- Cd1d1 (located in lysosome (part of B cell)) [direct assay: PMID 14557411]
- Cd1d1 (located in lysosome (part of fibroblast)) [direct assay: PMID 11754812]